Caption: A model for ER, COX-2 and HER-2/neu interactions. ER regulates gene expression through protein-protein interactions with other transcription factors, e.g. activator protein1 (AP-1) and then COX-2 expressed through Ras, Raf, MAPK pathway. Our study demonstrates that COX-2 can stimulate HER-2/neu expression via EGFR through the major role of PGE-2
Paper: Role of Cyclooxygenase 2 (COX-2) in Prognosis of Breast Cancer. Debarshi Jana, et al. Indian J Surg Oncol. 2014 Mar;5(1):59-65. PMC3964242, Fig. 3
Pathway figure: ER, COX-2 and HER-2/neu interactions
